Organism: Exiguobacterium sp. (strain ATCC BAA-1283 / AT1b)

Member: NADPH-dependent 7-cyano-7-deazaguanine reductase, gene queF (EAT1b_1990), UniProt C4L0V1, EC 1.7.1.13
  7-aminomethyl-7-carbaguanine + 2 NADP(+) = 7-cyano-7-carbaguanine + 2 NADPH + 3 H(+) [RHEA:13409]
  Location: Cytoplasm
  Function: Catalyzes the NADPH-dependent reduction of 7-cyano-7-deazaguanine (preQ0) to 7-aminomethyl-7-deazaguanine (preQ1).
  Evidence for the pathway: by sequence model

Pathway: tRNA-queuosine biosynthesis (trna modification) in Exiguobacterium sp. (strain ATCC BAA-1283 / AT1b).
